Ifi27 (MGI:MGI:1277180)
GO-CAM causal activity model. Organism: Mus musculus.

Annotated activities:
- Ifi27 has RNA polymerase II-specific DNA-binding transcription factor binding [GO_REF:0000008]
- Ifi27 has lamin binding [GO_REF:0000008]
- Ifi27 acts causally upstream of or within regulation of protein export from nucleus [GO_REF:0000008, PMID 22427340]
- Ifi27 acts causally upstream of or within negative regulation of transcription by RNA polymerase II [GO_REF:0000008]
Other statements:
- Ifi27 (located in nuclear inner membrane) [GO_REF:0000008]